USP7: pathway-derived functional interactions
Reactome functional interaction network. Organism: Homo sapiens.

- USP7 acts on [activation, catalysis, same complex] TP53.
- USP7 acts on [activation, same complex, shared input] MDM2.
- USP7 acts on [activation, same complex] FOXO4.
- USP7 acts on [catalysis, same complex, shared input] RPS27A, UBA52.
- USP7 acts on [catalysis, same complex] PTEN.
- USP7 acts on and is inhibited (-) by [activation, inhibition] RASSF1.
- USP7 is acted on by [activation] ELL.
- USP7 is acted on by [catalysis] LIG1, LIG3, XRCC1.
- USP7 is functionally linked, without direction, to [same complex, shared input] AQR, CCNH, CDK7, CUL4A, CUL4B, DAXX, DDB1, ERCC1, ERCC2, ERCC3, ERCC4, ERCC5, ERCC6, ERCC8, GTF2H1, GTF2H2, GTF2H3, GTF2H4, GTF2H5, ISY1, MNAT1, PCNA, POLD1, POLD2, POLD3, POLD4, POLK, POLR2A, POLR2B, POLR2C, POLR2D, POLR2E, POLR2F, POLR2G, POLR2H, POLR2I, POLR2J, POLR2K, POLR2L, PPIE, PRPF19, RBX1, RFC1, RFC2, RFC3, RFC4, RFC5, RPA1, RPA2, RPA3, TCEA1, UBB, UBC, XAB2, XPA, ZNF830.
- USP7 is functionally linked, without direction, to [same complex] MDM4, UVSSA.
- USP7 is inhibited by (-) [inhibition] PML.